Curated chemical-gene interactions, Comparative Toxicogenomics Database
Organism: Rattus norvegicus

Effects on cell and tissue processes:
- Atropine inhibits the reaction [the compound promotes the reaction [Acetylcholine results in increased smooth muscle contraction]], in Lung (PMID 28743514)
- the compound promotes the reaction [Acetylcholine results in increased smooth muscle contraction], in Lung (PMID 28743514)

Compound: ethylparaoxon (MeSH C121104)
